Pathway figure: Cytochrome b5 Is an Obligate Electron Shuttle Protein for Syringyl Lignin Biosynthesis in Arabidopsis
Paper: Cytochrome b5 Is an Obligate Electron Shuttle Protein for Syringyl Lignin Biosynthesis in Arabidopsis. Mingyue Gou, et al. Plant Cell. 2019 Jun;31(6):1344-1366. PMC6588299, F1

Caption: Simplified Scheme of the Phenylpropanoid-Lignin Biosynthetic Pathway, Illustrating Three P450 Enzyme-Catalyzed Hydroxylation Reactions in Monolignol Biosynthesis.ALDH, aldehyde dehydrogenase; CAD, (hydroxy)cinnamyl alcohol dehydrogenase; CCoAOMT, caffeoyl CoA 3-O-methyltransferase; CCR, cinnamoyl CoA reductase; 4CL, 4-hydroxycinnamoyl CoA ligase; COMT, caffeic acid/5-hydroxyferulic acid 3/5-O-methyltransferase; CSE, caffeoyl shikimate esterase; HCT, hydroxycinnamoyl CoA:shikimate/quinate hydroxycinnamoyltransferase; PAL, phenylalanine ammonia lyase; PTAL, phenylalanine and tyrosine ammonia lyase; SGT, sinapate glucosyltransferase; SMT, sinapoylglucose:malate sinapoyltransferase. Gray letters and arrows indicate that the pathway occurs in grass.
